Organism: Syntrophotalea carbinolica (strain DSM 2380 / NBRC 103641 / GraBd1) (Pelobacter carbinolicus)

Member: Bifunctional protein FolD, gene folD (Pcar_2461), UniProt Q3A1Q7, EC 1.5.1.5, 3.5.4.9
  (6R)-5,10-methylene-5,6,7,8-tetrahydrofolate + NADP(+) = (6R)-5,10-methenyltetrahydrofolate + NADPH [RHEA:22812]
  (6R)-5,10-methenyltetrahydrofolate + H2O = (6R)-10-formyltetrahydrofolate + H(+) [RHEA:23700]
  Evidence for the pathway: by sequence model
Member: Serine hydroxymethyltransferase, gene glyA (Pcar_1442), UniProt Q3A4L9, EC 2.1.2.1
  (6R)-5,10-methylene-5,6,7,8-tetrahydrofolate + glycine + H2O = (6S)-5,6,7,8-tetrahydrofolate + L-serine [RHEA:15481]
  Cofactors: pyridoxal 5'-phosphate
  Location: Cytoplasm
  Function: Catalyzes the reversible interconversion of serine and glycine with tetrahydrofolate (THF) serving as the one-carbon carrier. This reaction serves as the major source of one-carbon groups required for the biosynthesis of purines, thymidylate, methionine, and other important biomolecules. Also exhibits THF-independent aldolase activity toward beta-hydroxyamino acids, producing glycine and aldehydes, via a retro-aldol mechanism.
  Evidence for the pathway: by sequence model

Pathway: tetrahydrofolate interconversion (one-carbon metabolism) in Syntrophotalea carbinolica (strain DSM 2380 / NBRC 103641 / GraBd1) (Pelobacter carbinolicus).
